Selenium (part 5 of 5)
Gallus gallus, Comparative Toxicogenomics Database, MeSH D012643

- [[Sodium Selenite results in increased abundance of Selenium] which affects amino acid metabolic process] which results in increased abundance of Leucine, in Ovum (PMID 36435000)
- [[Sodium Selenite results in increased abundance of Selenium] which affects amino acid metabolic process] which results in increased abundance of Lysine, in Ovum (PMID 36435000)
- [[Sodium Selenite results in increased abundance of Selenium] which affects amino acid metabolic process] which results in increased abundance of Methionine, in Ovum (PMID 36435000)
- [[Sodium Selenite results in increased abundance of Selenium] which affects amino acid metabolic process] which results in increased abundance of Phenylalanine, in Ovum (PMID 36435000)
- [bisphenol A co-treated with Selenium deficiency] results in increased antioxidant activity, in Brain (PMID 37683847)
- 2-(4-morpholinyl)-8-phenyl-4H-1-benzopyran-4-one promotes the reaction [bisphenol A promotes the reaction [Selenium deficiency results in increased apoptotic process]], in Arteries, Endothelial Cells (PMID 37012668)
- Acetylcysteine inhibits the reaction [bisphenol A promotes the reaction [Selenium deficiency results in increased apoptotic process]], in Arteries, Endothelial Cells (PMID 37012668)
- [bisphenol A co-treated with Selenium deficiency] results in increased apoptotic process, in Myocardium (PMID 35461921)
- bisphenol A promotes the reaction [Selenium deficiency results in increased apoptotic process], in Arteries, Endothelial Cells (PMID 37012668)
- MIR215 affects the reaction [bisphenol A promotes the reaction [Selenium deficiency results in increased apoptotic process]], in Arteries, Endothelial Cells (PMID 37012668)
- Selenium deficiency promotes the reaction [bisphenol A results in increased apoptotic process], in Kidney (PMID 35616291)
- Selenium deficiency promotes the reaction [bisphenol A results in increased apoptotic process], in Chick Embryo, Kidney (PMID 35616291)
- Selenium deficiency results in increased apoptotic process, in Myocardium (PMID 35461921)
- Selenium deficiency results in increased apoptotic process, in Kidney (PMID 35616291)
- Selenium deficiency results in increased apoptotic process, in Chick Embryo, Kidney (PMID 35616291)
- Selenium deficiency results in increased apoptotic process, in Arteries, Endothelial Cells (PMID 37012668)
- Selenium inhibits the reaction [Cadmium Chloride results in increased apoptotic process], in Spleen, Lymphocytes, Cells, Cultured (PMID 25035189)
- Selenium inhibits the reaction [Cadmium results in increased apoptotic process], in Kidney (PMID 25805271)
- [bisphenol A co-treated with Selenium deficiency] results in decreased ATP-dependent activity, in Arteries (PMID 37012668)
- [bisphenol A co-treated with Selenium deficiency] results in decreased ATP-dependent activity, in Arteries, Endothelial Cells (PMID 37012668)
- Selenium deficiency results in decreased ATP-dependent activity, in Arteries (PMID 37012668)
- Selenium deficiency results in decreased ATP-dependent activity, in Arteries, Endothelial Cells (PMID 37012668)
- [bisphenol A co-treated with Selenium deficiency] affects ATP metabolic process, in Arteries (PMID 37012668)
- [bisphenol A co-treated with Selenium deficiency] affects ATP metabolic process, in Arteries, Endothelial Cells (PMID 37012668)
- [[bisphenol A co-treated with Selenium deficiency] affects ATP metabolic process] which results in decreased abundance of Adenosine Triphosphate, in Arteries (PMID 37012668)
- [[bisphenol A co-treated with Selenium deficiency] affects ATP metabolic process] which results in decreased abundance of Adenosine Triphosphate, in Arteries, Endothelial Cells (PMID 37012668)
- Selenium deficiency affects ATP metabolic process, in Arteries (PMID 37012668)
- Selenium deficiency affects ATP metabolic process, in Arteries, Endothelial Cells (PMID 37012668)
- [Selenium deficiency affects ATP metabolic process] which results in decreased abundance of Adenosine Triphosphate, in Arteries (PMID 37012668)
- [Selenium deficiency affects ATP metabolic process] which results in decreased abundance of Adenosine Triphosphate, in Arteries, Endothelial Cells (PMID 37012668)
- Selenium inhibits the reaction [Cadmium results in increased autophagy], in Pancreas (PMID 28994040)
- Selenium inhibits the reaction [Cadmium Chloride affects calcium ion homeostasis], in Spleen, Lymphocytes, Cells, Cultured (PMID 25035189)
- Selenium deficiency affects cardiac muscle tissue morphogenesis, in Myocardium (PMID 35461921)
- bisphenol A promotes the reaction [[Selenium deficiency affects cellular iron ion homeostasis] which results in increased abundance of Iron], in Thymus Gland (PMID 39095152)
- bisphenol A promotes the reaction [[Selenium deficiency affects cellular iron ion homeostasis] which results in increased abundance of Iron], in Lymphocytes, Cell Line, Tumor (PMID 39095152)
- Selenium deficiency affects cellular iron ion homeostasis, in Thymus Gland (PMID 39095152)
- Selenium deficiency affects cellular iron ion homeostasis, in Lymphocytes, Cell Line, Tumor (PMID 39095152)
- [Selenium deficiency affects cellular iron ion homeostasis] which results in increased abundance of Iron, in Thymus Gland (PMID 39095152)
- [Selenium deficiency affects cellular iron ion homeostasis] which results in increased abundance of Iron, in Lymphocytes, Cell Line, Tumor (PMID 39095152)
- Selenium deficiency promotes the reaction [[bisphenol A affects cellular iron ion homeostasis] which results in increased abundance of Iron], in Thymus Gland (PMID 39095152)
- Selenium deficiency promotes the reaction [[bisphenol A affects cellular iron ion homeostasis] which results in increased abundance of Iron], in Lymphocytes, Cell Line, Tumor (PMID 39095152)
- Aflatoxin B1 inhibits the reaction [Selenium deficiency results in decreased creatine kinase activity], in Serum (PMID 34116104)
- Selenium deficiency results in decreased creatine kinase activity, in Serum (PMID 34116104)
- Selenium deficiency affects deoxyguanosine metabolic process, in Liver (PMID 33348051)
- [Selenium deficiency affects deoxyguanosine metabolic process] which results in decreased abundance of 8-Hydroxy-2'-Deoxyguanosine, in Liver (PMID 33348051)
- [Selenium deficiency co-treated with Aflatoxin B1] affects deoxyguanosine metabolic process, in Liver (PMID 33348051)
- [[Selenium deficiency co-treated with Aflatoxin B1] affects deoxyguanosine metabolic process] which results in increased abundance of 8-Hydroxy-2'-Deoxyguanosine, in Liver (PMID 33348051)
- [bisphenol A co-treated with Selenium deficiency] results in increased detection of oxidative stress, in Arteries (PMID 37012668)
- [[bisphenol A co-treated with Selenium deficiency] results in increased detection of oxidative stress] which results in decreased abundance of Glutathione, in Arteries (PMID 37012668)
- [[bisphenol A co-treated with Selenium deficiency] results in increased detection of oxidative stress] which results in decreased activity of CAT protein, in Arteries (PMID 37012668)
- [[bisphenol A co-treated with Selenium deficiency] results in increased detection of oxidative stress] which results in decreased glutathione peroxidase activity, in Arteries (PMID 37012668)
- [[bisphenol A co-treated with Selenium deficiency] results in increased detection of oxidative stress] which results in decreased superoxide dismutase activity, in Arteries (PMID 37012668)
- [[bisphenol A co-treated with Selenium deficiency] results in increased detection of oxidative stress] which results in increased abundance of Malondialdehyde, in Arteries (PMID 37012668)
- [[bisphenol A co-treated with Selenium deficiency] results in increased detection of oxidative stress] which results in increased abundance of Reactive Oxygen Species, in Arteries, Endothelial Cells (PMID 37012668)
- Selenium deficiency results in increased detection of oxidative stress, in Arteries (PMID 37012668)
- [Selenium deficiency results in increased detection of oxidative stress] which results in decreased abundance of Glutathione, in Arteries (PMID 37012668)
- [Selenium deficiency results in increased detection of oxidative stress] which results in decreased activity of CAT protein, in Arteries (PMID 37012668)
- [Selenium deficiency results in increased detection of oxidative stress] which results in decreased glutathione peroxidase activity, in Arteries (PMID 37012668)
- [Selenium deficiency results in increased detection of oxidative stress] which results in decreased superoxide dismutase activity, in Arteries (PMID 37012668)
- [Selenium deficiency results in increased detection of oxidative stress] which results in increased abundance of Malondialdehyde, in Arteries (PMID 37012668)
- [Selenium deficiency results in increased detection of oxidative stress] which results in increased abundance of Reactive Oxygen Species, in Arteries, Endothelial Cells (PMID 37012668)
- Selenium inhibits the reaction [[Cadmium results in increased detection of oxidative stress] which results in increased abundance of Malondialdehyde], in Pancreas (PMID 28994040)
- [Sodium Selenite results in increased abundance of Selenium] inhibits the reaction [[Cadmium Chloride results in increased abundance of Cadmium] which affects eggshell formation] (PMID 36435000)
- [Sodium Selenite results in increased abundance of Selenium] inhibits the reaction [[Cadmium Chloride results in increased abundance of Cadmium] which affects feeding behavior] (PMID 36435000)
- Selenium deficiency affects glutathione metabolic process, in Serum (PMID 34116104)
- [Selenium deficiency affects glutathione metabolic process] which results in decreased abundance of Glutathione, in Serum (PMID 34116104)
- [Selenium deficiency co-treated with Aflatoxin B1] affects glutathione metabolic process, in Liver (PMID 33348051)
- [Selenium deficiency co-treated with Aflatoxin B1] affects glutathione metabolic process, in Serum (PMID 34116104)
- [[Selenium deficiency co-treated with Aflatoxin B1] affects glutathione metabolic process] which results in decreased abundance of Glutathione, in Liver (PMID 33348051)
- [[Selenium deficiency co-treated with Aflatoxin B1] affects glutathione metabolic process] which results in decreased abundance of Glutathione, in Serum (PMID 34116104)
- Selenium inhibits the reaction [chromium hexavalent ion affects glutathione metabolic process], in Liver (PMID 28321998)
- Selenium inhibits the reaction [[chromium hexavalent ion affects glutathione metabolic process] which results in decreased abundance of Glutathione], in Liver (PMID 28321998)
- [bisphenol A co-treated with Selenium deficiency] results in decreased glutathione peroxidase activity, in Arteries (PMID 37012668)
- [bisphenol A co-treated with Selenium deficiency] results in decreased glutathione peroxidase activity, in Veins, Endothelial Cells (PMID 37422542)
- bisphenol A promotes the reaction [Selenium deficiency results in decreased glutathione peroxidase activity], in Lymphocytes, Cell Line, Tumor (PMID 39095152)
- [Selenium deficiency co-treated with Aflatoxin B1] results in decreased glutathione peroxidase activity, in Liver (PMID 33348051)
- [Selenium deficiency co-treated with Aflatoxin B1] results in decreased glutathione peroxidase activity, in Heart (PMID 34116104)
- Selenium deficiency promotes the reaction [bisphenol A results in decreased glutathione peroxidase activity], in Lymphocytes, Cell Line, Tumor (PMID 39095152)
- Selenium deficiency results in decreased glutathione peroxidase activity, in Liver (PMID 33348051)
- Selenium deficiency results in decreased glutathione peroxidase activity, in Arteries (PMID 37012668)
- Selenium deficiency results in decreased glutathione peroxidase activity, in Thymus Gland (PMID 39095152)
- Selenium deficiency results in decreased glutathione peroxidase activity, in Lymphocytes, Cell Line, Tumor (PMID 39095152)
- Selenium inhibits the reaction [Cadmium Chloride results in decreased glutathione peroxidase activity], in Spleen, Lymphocytes, Cells, Cultured (PMID 25035189)
- Selenium inhibits the reaction [Cadmium results in decreased glutathione peroxidase activity], in Kidney (PMID 25805271)
- Selenium inhibits the reaction [Cadmium results in decreased glutathione peroxidase activity], in Pancreas (PMID 28994040)
- [Sodium Selenite results in increased abundance of Selenium] affects the reaction [[Cadmium Chloride results in increased abundance of Cadmium] which results in decreased glutathione peroxidase activity], in Serum (PMID 36435000)
- [Sodium Selenite results in increased abundance of Selenium] inhibits the reaction [[Cadmium Chloride results in increased abundance of Cadmium] which results in decreased glutathione peroxidase activity], in Ovum (PMID 36435000)
- [Sodium Selenite results in increased abundance of Selenium] which results in increased glutathione peroxidase activity, in Ovum (PMID 36435000)
- Selenium deficiency results in increased glutathione transferase activity, in Liver (PMID 33348051)
- [Sodium Selenite results in increased abundance of Selenium] inhibits the reaction [[[Cadmium Chloride results in increased abundance of Cadmium] which results in increased hydrogen peroxide metabolic process] which results in increased abundance of Hydrogen Peroxide], in Serum (PMID 36435000)
- bisphenol A promotes the reaction [Selenium deficiency results in decreased inorganic ion homeostasis], in Kidney (PMID 35830335)
- bisphenol A promotes the reaction [[Selenium deficiency results in decreased inorganic ion homeostasis] which results in decreased uptake of Selenium], in Kidney (PMID 35830335)
- [bisphenol A results in decreased inorganic ion homeostasis] which results in decreased uptake of Selenium, in Kidney (PMID 35830335)
- Selenium deficiency promotes the reaction [bisphenol A results in decreased inorganic ion homeostasis], in Kidney (PMID 35830335)
- Selenium deficiency promotes the reaction [[bisphenol A results in decreased inorganic ion homeostasis] which results in decreased uptake of Selenium], in Kidney (PMID 35830335)
- Selenium deficiency results in decreased inorganic ion homeostasis, in Kidney (PMID 35830335)
- [Selenium deficiency results in decreased inorganic ion homeostasis] which results in decreased uptake of Selenium, in Kidney (PMID 35830335)
- bisphenol A promotes the reaction [Selenium deficiency results in increased lactate dehydrogenase activity], in Thymus Gland (PMID 39095152)
- Selenium deficiency promotes the reaction [bisphenol A results in increased lactate dehydrogenase activity], in Thymus Gland (PMID 39095152)
- Selenium deficiency results in increased lactate dehydrogenase activity, in Thymus Gland (PMID 39095152)
- bisphenol A promotes the reaction [[Selenium deficiency affects leukocyte migration involved in inflammatory response] which affects monocyte homeostasis], in Myocardium (PMID 35461921)
- Selenium deficiency affects leukocyte migration involved in inflammatory response, in Myocardium (PMID 35461921)
- [Selenium deficiency affects leukocyte migration involved in inflammatory response] which affects monocyte homeostasis, in Myocardium (PMID 35461921)
- Selenium deficiency promotes the reaction [[bisphenol A results in increased leukocyte migration involved in inflammatory response] which affects monocyte homeostasis], in Myocardium (PMID 35461921)
- Selenium deficiency affects lipid catabolic process, in Heart (PMID 34116104)
- [Selenium deficiency affects lipid catabolic process] which results in increased abundance of Malondialdehyde, in Heart (PMID 34116104)
- Selenium inhibits the reaction [Cadmium results in increased lipid catabolic process], in Kidney (PMID 25805271)
- Selenium inhibits the reaction [chromium hexavalent ion results in increased lipid oxidation], in Liver (PMID 28321998)
- Selenium inhibits the reaction [[chromium hexavalent ion results in increased lipid oxidation] which results in increased abundance of Malondialdehyde], in Liver (PMID 28321998)
- [Sodium Selenite results in increased abundance of Selenium] affects the reaction [[[Cadmium Chloride results in increased abundance of Cadmium] which results in increased lipid oxidation] which results in increased abundance of Malondialdehyde], in Ovum (PMID 36435000)
- [Sodium Selenite results in increased abundance of Selenium] which results in increased lipid oxidation, in Ovum (PMID 36435000)
- [[Sodium Selenite results in increased abundance of Selenium] which results in increased lipid oxidation] which results in decreased abundance of Malondialdehyde, in Ovum (PMID 36435000)
- bisphenol A promotes the reaction [Selenium deficiency affects mitochondrion organization], in Thymus Gland, Mitochondria (PMID 39095152)
- Selenium deficiency affects mitochondrion organization, in Thymus Gland, Mitochondria (PMID 39095152)
- Selenium inhibits the reaction [Cadmium affects mitochondrion organization], in Pancreas, Mitochondria (PMID 28994040)
- Selenium deficiency promotes the reaction [bisphenol A results in increased necroptotic process], in Kidney (PMID 35616291)
- Selenium deficiency promotes the reaction [bisphenol A results in increased necroptotic process], in Chick Embryo, Kidney (PMID 35616291)
- Selenium deficiency results in increased necroptotic process, in Kidney (PMID 35616291)
- Selenium deficiency results in increased necroptotic process, in Chick Embryo, Kidney (PMID 35616291)
- Selenium inhibits the reaction [chromium hexavalent ion results in increased negative regulation of ATPase-coupled calcium transmembrane transporter activity], in Liver (PMID 28321998)
- [bisphenol A co-treated with Selenium deficiency] results in increased negative regulation of ATP biosynthetic process, in Brain (PMID 37683847)
- [bisphenol A co-treated with Selenium deficiency] results in increased negative regulation of catalase activity, in Brain (PMID 37683847)
- bisphenol A promotes the reaction [Selenium deficiency results in increased negative regulation of catalase activity], in Veins, Endothelial Cells (PMID 37422542)
- [bisphenol A co-treated with Selenium deficiency] results in increased negative regulation of glutathione peroxidase activity, in Brain (PMID 37683847)
- [bisphenol A co-treated with Selenium deficiency] results in increased negative regulation of superoxide dismutase activity, in Veins, Endothelial Cells (PMID 37422542)
- [bisphenol A co-treated with Selenium deficiency] results in increased negative regulation of superoxide dismutase activity, in Brain (PMID 37683847)
- Selenium inhibits the reaction [chromium hexavalent ion results in increased negative regulation of superoxide dismutase activity], in Liver (PMID 28321998)
- Selenium inhibits the reaction [Cadmium results in increased nitric oxide biosynthetic process], in Kidney (PMID 25805271)
- bisphenol A promotes the reaction [[Selenium deficiency affects nitric oxide metabolic process] which results in increased abundance of Nitric Oxide], in Myocardium (PMID 35461921)
- Selenium deficiency affects nitric oxide metabolic process, in Myocardium (PMID 35461921)
- [Selenium deficiency affects nitric oxide metabolic process] which results in increased abundance of Nitric Oxide, in Myocardium (PMID 35461921)
- Selenium deficiency promotes the reaction [[bisphenol A affects nitric oxide metabolic process] which results in increased abundance of Nitric Oxide], in Myocardium (PMID 35461921)
- bisphenol A promotes the reaction [Selenium deficiency results in increased nitric-oxide synthase activity], in Myocardium (PMID 35461921)
- Selenium deficiency promotes the reaction [bisphenol A results in increased nitric-oxide synthase activity], in Myocardium (PMID 35461921)
- Selenium deficiency results in increased nitric-oxide synthase activity, in Myocardium (PMID 35461921)
- [Sodium Selenite results in increased abundance of Selenium] inhibits the reaction [[Cadmium Chloride results in increased abundance of Cadmium] which results in decreased parturition], in Ovum (PMID 36435000)
- [bisphenol A co-treated with Selenium deficiency] results in increased positive regulation of apoptotic process, in Brain (PMID 37683847)
- Selenium deficiency promotes the reaction [bisphenol A results in increased positive regulation of autophagy], in Kidney (PMID 35830335)
- bisphenol A promotes the reaction [Selenium deficiency results in increased positive regulation of cell death], in Veins, Endothelial Cells (PMID 37422542)
- Selenium deficiency results in increased positive regulation of cell death, in Veins, Endothelial Cells (PMID 37422542)
- [bisphenol A co-treated with Selenium deficiency] results in increased positive regulation of lipid catabolic process, in Brain (PMID 37683847)
- Selenium inhibits the reaction [chromium hexavalent ion results in decreased positive regulation of mitochondrial membrane potential], in Liver (PMID 28321998)
- [Selenium deficiency co-treated with bisphenol A] results in increased positive regulation of necroptotic process, in Veins, Endothelial Cells (PMID 37422542)
- Selenium deficiency promotes the reaction [bisphenol A results in increased positive regulation of nitric oxide biosynthetic process], in Kidney (PMID 35830335)
- Selenium deficiency promotes the reaction [bisphenol A results in increased positive regulation of nitric oxide biosynthetic process], in Chick Embryo, Kidney, Cells, Cultured (PMID 35830335)
- [bisphenol A co-treated with Selenium deficiency] results in increased positive regulation of reactive oxygen species biosynthetic process, in Brain, Neurons, Cells, Cultured (PMID 37683847)
- bisphenol A promotes the reaction [Selenium deficiency results in increased positive regulation of reactive oxygen species biosynthetic process], in Veins, Endothelial Cells (PMID 37422542)
- Selenium deficiency results in increased positive regulation of reactive oxygen species biosynthetic process, in Veins, Endothelial Cells (PMID 37422542)
- bisphenol A promotes the reaction [Selenium deficiency results in increased protein lipidation involved in autophagosome assembly], in Chick Embryo, Kidney, Cells, Cultured (PMID 35830335)
- Selenium deficiency promotes the reaction [bisphenol A results in increased protein lipidation involved in autophagosome assembly], in Chick Embryo, Kidney, Cells, Cultured (PMID 35830335)
- Selenium deficiency promotes the reaction [bisphenol A results in increased protein lipidation involved in autophagosome assembly], in Kidney (PMID 35830335)
- Selenium deficiency results in increased protein lipidation involved in autophagosome assembly, in Chick Embryo, Kidney, Cells, Cultured (PMID 35830335)
- bisphenol A promotes the reaction [[Selenium deficiency results in increased reactive oxygen species metabolic process] which results in increased abundance of Hydrogen Peroxide], in Thymus Gland (PMID 39095152)
- bisphenol A promotes the reaction [[Selenium deficiency results in increased reactive oxygen species metabolic process] which results in increased abundance of Hydrogen Peroxide], in Lymphocytes, Cell Line, Tumor (PMID 39095152)
- bisphenol A promotes the reaction [[Selenium deficiency results in increased reactive oxygen species metabolic process] which results in increased abundance of Malondialdehyde], in Thymus Gland (PMID 39095152)
- bisphenol A promotes the reaction [[Selenium deficiency results in increased reactive oxygen species metabolic process] which results in increased abundance of Malondialdehyde], in Lymphocytes, Cell Line, Tumor (PMID 39095152)
- [Selenium deficiency affects reactive oxygen species metabolic process] which results in increased abundance of Reactive Oxygen Species, in Chick Embryo, Kidney (PMID 35616291)
- Selenium deficiency promotes the reaction [[bisphenol A affects reactive oxygen species metabolic process] which results in increased abundance of Reactive Oxygen Species], in Chick Embryo, Kidney (PMID 35616291)
- Selenium deficiency promotes the reaction [[bisphenol A results in increased reactive oxygen species metabolic process] which results in increased abundance of Hydrogen Peroxide], in Thymus Gland (PMID 39095152)
- Selenium deficiency promotes the reaction [[bisphenol A results in increased reactive oxygen species metabolic process] which results in increased abundance of Hydrogen Peroxide], in Lymphocytes, Cell Line, Tumor (PMID 39095152)
- Selenium deficiency promotes the reaction [[bisphenol A results in increased reactive oxygen species metabolic process] which results in increased abundance of Malondialdehyde], in Thymus Gland (PMID 39095152)
- Selenium deficiency promotes the reaction [[bisphenol A results in increased reactive oxygen species metabolic process] which results in increased abundance of Malondialdehyde], in Lymphocytes, Cell Line, Tumor (PMID 39095152)
- Selenium deficiency results in increased reactive oxygen species metabolic process, in Thymus Gland (PMID 39095152)
- Selenium deficiency results in increased reactive oxygen species metabolic process, in Lymphocytes, Cell Line, Tumor (PMID 39095152)
- [Selenium deficiency results in increased reactive oxygen species metabolic process] which results in increased abundance of Hydrogen Peroxide, in Thymus Gland (PMID 39095152)
- [Selenium deficiency results in increased reactive oxygen species metabolic process] which results in increased abundance of Hydrogen Peroxide, in Lymphocytes, Cell Line, Tumor (PMID 39095152)
- [Selenium deficiency results in increased reactive oxygen species metabolic process] which results in increased abundance of Malondialdehyde, in Thymus Gland (PMID 39095152)
- [Selenium deficiency results in increased reactive oxygen species metabolic process] which results in increased abundance of Malondialdehyde, in Lymphocytes, Cell Line, Tumor (PMID 39095152)
- Selenium inhibits the reaction [Cadmium Chloride results in increased reactive oxygen species metabolic process], in Spleen, Lymphocytes, Cells, Cultured (PMID 25035189)
- Selenium inhibits the reaction [Cadmium Chloride affects regulation of mitochondrial membrane potential], in Spleen, Lymphocytes, Cells, Cultured (PMID 25035189)
- Selenium deficiency affects regulation of superoxide dismutase activity, in Kidney (PMID 35616291)
- Selenium deficiency affects regulation of superoxide dismutase activity, in Chick Embryo, Kidney (PMID 35616291)
- Selenium deficiency promotes the reaction [bisphenol A affects regulation of superoxide dismutase activity], in Kidney (PMID 35616291)
- Selenium deficiency promotes the reaction [bisphenol A affects regulation of superoxide dismutase activity], in Chick Embryo, Kidney (PMID 35616291)
- Selenium deficiency results in increased response to bisphenol A, in Kidney (PMID 35830335)
- [Selenium deficiency results in increased response to bisphenol A] which results in increased uptake of bisphenol A, in Kidney (PMID 35830335)
- [bisphenol A co-treated with Selenium deficiency] results in decreased superoxide dismutase activity, in Arteries (PMID 37012668)
- Selenium deficiency results in decreased superoxide dismutase activity, in Arteries (PMID 37012668)
- Selenium inhibits the reaction [Cadmium Chloride results in decreased superoxide dismutase activity], in Spleen, Lymphocytes, Cells, Cultured (PMID 25035189)
- Selenium inhibits the reaction [Cadmium results in decreased superoxide dismutase activity], in Kidney (PMID 25805271)
- Selenium inhibits the reaction [Cadmium results in decreased superoxide dismutase activity], in Pancreas (PMID 28994040)
- [Aflatoxin B1 co-treated with Selenium deficiency] results in increased thioredoxin-disulfide reductase activity, in Liver (PMID 33348051)
- Selenium deficiency results in decreased thioredoxin-disulfide reductase activity, in Heart (PMID 34116104)
- Selenium deficiency results in increased thioredoxin-disulfide reductase activity, in Liver (PMID 33348051)
